gardenin B
Homo sapiens, Comparative Toxicogenomics Database, MeSH C000591222

Gardenin B results in decreased expression of protein:
- BCL2 (PMID 27423764)

Gardenin B results in increased cleavage of protein:
- PARP1 (PMID 27423764)

Interactions in context:
- gardenin B results in increased cleavage of and results in increased activity of CASP2 protein (PMID 27423764)
- gardenin B results in increased cleavage of and results in increased activity of CASP3 protein (PMID 27423764)
- gardenin B results in increased cleavage of and results in increased activity of CASP8 protein (PMID 27423764)
- gardenin B results in increased cleavage of and results in increased activity of CASP9 protein (PMID 27423764)

Effects on cell and tissue processes:
- gardenin B results in increased apoptotic DNA fragmentation, in HL-60 Cells (PMID 27423764)
- gardenin B results in increased apoptotic DNA fragmentation, in U937 Cells (PMID 27423764)
- gardenin B results in increased apoptotic process, in HL-60 Cells (PMID 27423764)
- gardenin B results in increased apoptotic process, in U937 Cells (PMID 27423764)
- gardenin B results in increased cell death, in HL-60 Cells (PMID 27423764)
- gardenin B results in decreased cell population proliferation, in HL-60 Cells (PMID 27423764)
- gardenin B results in decreased cell population proliferation, in U937 Cells (PMID 27423764)
- gardenin B results in increased negative regulation of mitotic cell cycle, in HL-60 Cells (PMID 27423764)
- gardenin B results in increased reactive oxygen species biosynthetic process, in HL-60 Cells (PMID 27423764)
